# SALL4 (spalt like transcription factor 4)

Organism: Homo sapiens
Source: TRRUST v2
Content: regulatory links found by sentence-based text mining and checked by hand

Activated targets (3):
- ABCA3 (ATP binding cassette subfamily A member 3): PMID 21526180, 23432194
- HOXA9 (homeobox A9): PMID 24051379
- ZEB1 (zinc finger E-box binding homeobox 1): PMID 23954296

Repressed targets (2):
- CDH1 (cadherin 1): PMID 23954296
- PTEN (phosphatase and tensin homolog): PMID 19440552

Targets, direction not stated (2):
- POU5F1 (POU class 5 homeobox 1): PMID 20505821
- SALL4 (spalt like transcription factor 4): PMID 20505821
